# FTSH:_AAA_ATP-DEPENDENT_ZINC_METALLOPEPTIDASE_CELL_DIVISION_PROTEIN_FTSH-LIKE_PROTEIN_FAMILY

Organism: Arabidopsis thaliana
Source: PlantGSEA

FtsH: AAA ATP-dependent zinc metallopeptidase ,Cell division protein FtsH-like protein family

Genes (12):
- VAR1 (FtsH extracellular protease family)
- ftsh3 (FTSH protease 3)
- FTSH8 (FTSH protease 8)
- ftsh9 (FTSH protease 9)
- VAR2 (FtsH extracellular protease family)
- ftsh7 (FTSH protease 7)
- FTSH11 (FTSH protease 11)
- ftsh10 (FTSH protease 10)
- FTSH1 (FTSH protease 1)
- ftsh4 (FTSH protease 4)
- FTSH12 (FTSH protease 12)
- FTSH6 (FTSH protease 6)

Collection: other
